acetonyltrimethylammonium
Mus musculus, Comparative Toxicogenomics Database, MeSH C027699

Effects on cell and tissue processes:
- [bisphenol F affects amine metabolic process] which results in increased abundance of acetonyltrimethylammonium, in Liver (PMID 38685157)
